MNXR187919: reaction in the MetaNetX namespace

Reaction: 2 FERRICYTOCHROME-B5 + porifersta-5,7-dienol + 2 H2O = 2 FERROCYTOCHROME-B5 + O2 + poriferast-7-en-3beta-ol
Not balanced or not checked.
Compounds:
- FERRICYTOCHROME-B5 (MNXM726595; seedM:cpd27029), C34H30FeN4O4*, charge -1, SMILES [*][Fe-]123N4C5=CC6=C(C=C)C(C)=C(C=C7C(C)=C(CCC(=O)[O-])C(=[N+]71)[CH+]C1=C(CCC(=O)[O-])C(C)=C(C=C4C(C=C)=C5C)N12)N63
- porifersta-5,7-dienol (MNXM78378; metacycM:CPD-14900), C29H48O, charge 0, SMILES CC[C@@H](CC[C@@H](C)[C@H]1CC[C@H]2C3=CC=C4C[C@@H](O)CC[C@]4(C)[C@H]3CC[C@]12C)C(C)C
- H2O (WATER; mnx:WATER), H2O, charge 0, SMILES [H]O[H]
- FERROCYTOCHROME-B5 (MNXM726613; seedM:cpd27031), C34H30FeN4O4*, charge -2, SMILES [*][Fe-2]123N4C5=CC6=C(C=C)C(C)=C(C=C7C(C)=C(CCC(=O)[O-])C(=[N+]71)[CH+]C1=C(CCC(=O)[O-])C(C)=C(C=C4C(C=C)=C5C)N12)N63
- O2 (MNXM735438; chebi:15379), O2, charge 0, SMILES O=O
- poriferast-7-en-3beta-ol (MNXM81621; chebi:173016), C29H50O, charge 0, SMILES CC[C@@H](CC[C@@H](C)[C@H]1CC[C@H]2C3=CC[C@H]4C[C@@H](O)CC[C@]4(C)[C@H]3CC[C@]12C)C(C)C

The same reaction in each source database:
- ModelSEED rxn48301: O2 + 2 H+ + 2 FERROCYTOCHROME-B5 + 22-dihydrochondrillasterol = 2 H2O + 2 FERRICYTOCHROME-B5 + 24S-ethylcholesta-5,7-dien-3beta-ol
